Cholesterol Esters
Rattus norvegicus, Comparative Toxicogenomics Database, MeSH D002788

Interactions in context:
- ATP7B gene mutant form results in increased abundance of Cholesterol Esters (PMID 17303181)

Effects on cell and tissue processes:
- [Galactosamine results in decreased cholesterol biosynthetic process] which results in decreased abundance of Cholesterol Esters, in Plasma (PMID 6631239)
- [bisphenol A affects cholesterol homeostasis] which results in increased abundance of Cholesterol Esters, in Liver (PMID 33243495)
- caffeic acid phenethyl ester inhibits the reaction [[Carrageenan affects cholesterol metabolic process] which results in increased abundance of Cholesterol Esters], in Foot (PMID 34789018)
- [Carrageenan affects cholesterol metabolic process] which results in increased abundance of Cholesterol Esters, in Foot (PMID 34789018)
- Indomethacin inhibits the reaction [[Carrageenan affects cholesterol metabolic process] which results in increased abundance of Cholesterol Esters], in Foot (PMID 34789018)
- [Tobacco Smoke Pollution affects lipid homeostasis] which results in decreased abundance of Cholesterol Esters, in Serum (PMID 29545142)
- [bisphenol A affects lipid metabolic process] which results in decreased abundance of Cholesterol Esters, in Liver (PMID 36597173)
- cyanidin-3-O-beta-glucopyranoside inhibits the reaction [[bisphenol A affects lipid metabolic process] which results in decreased abundance of Cholesterol Esters], in Liver (PMID 36597173)
- [Aflatoxin B1 results in increased negative regulation of bile acid biosynthetic process] which results in decreased abundance of Cholesterol Esters, in Intestines, Feces (PMID 34358323)
- Caffeine promotes the reaction [[Lipopolysaccharides results in increased positive regulation of cholesterol metabolic process] which results in decreased abundance of Cholesterol Esters], in Adrenal Glands (PMID 29958987)
- [Lipopolysaccharides results in increased positive regulation of cholesterol metabolic process] which results in decreased abundance of Cholesterol Esters, in Adrenal Glands (PMID 29958987)
